MNXR192659: Fumarate reductase

Reaction: FADH2 + 2 H(+) + fumarate = FAD + succinate
Mass and charge balanced.
Compounds:
- FADH2 (MNXM1105762; chebi:58307), C27H33N9O15P2, charge -2, SMILES CC1=CC2=C(C=C1C)N(C[C@H](O)[C@H](O)[C@H](O)COP(=O)([O-])OP(=O)([O-])OC[C@H]1O[C@@H](N3C=NC4=C3N=CN=C4N)[C@H](O)[C@@H]1O)C1=C(N2)C(=O)NC(=O)N1
- H(+) (MNXM1; mnx:PROTON), H, charge 1, SMILES [H+]
- fumarate (MNXM737340; chebi:29806), C4H2O4, charge -2, SMILES O=C([O-])/C=C/C(=O)[O-]
- FAD (MNXM1364149; chebi:57692), C27H33N9O15P2, charge 0, SMILES CC1=CC2=C(C=C1C)N(C[C@H](O)[C@H](O)[C@H](O)COP(=O)(O)OP(=O)(O)OC[C@H]1O[C@@H](N3C=NC4=C3N=CN=C4N)[C@H](O)[C@@H]1O)C1=NC(=O)NC(=O)C1=N2
- succinate (MNXM25; chebi:30031), C4H4O4, charge -2, SMILES O=C([O-])CCC(=O)[O-]
EC numbers: 1.3.5.1 (succinate dehydrogenase); 1.3.99.1 (Deleted entry)

The same reaction in each source database:
- BiGG FRD: Flavin adenine dinucleotide oxidized + Succinate = Flavin adenine dinucleotide reduced + Fumarate
- BiGG FRDm (Fumarate reductase): Flavin adenine dinucleotide oxidized + Succinate = Flavin adenine dinucleotide reduced + Fumarate
- BiGG SUCD1 (Succinate dehydrogenase): Flavin adenine dinucleotide reduced + Fumarate = Flavin adenine dinucleotide oxidized + Succinate
- BiGG SUCD1m (Succinate dehydrogenase): Flavin adenine dinucleotide reduced + Fumarate = Flavin adenine dinucleotide oxidized + Succinate
- BiGG SUCD1m_1 (Succinate dehydrogenase): Fumarate [mitochondrion] + Flavin adenine dinucleotide reduced [mm] = Flavin adenine dinucleotide oxidized [mitochondrion] + Succinate [mitochondrion]
- BiGG SUCDHh (Succinate dehydrogenase (chloroplast)): Flavin adenine dinucleotide reduced + Fumarate = Flavin adenine dinucleotide oxidized + Succinate
- KEGG R00408 (succinate:FAD oxidoreductase): Succinate + FAD <=> FADH2 + Fumarate
- Rhea 30343: FAD + succinate + H(+) = fumarate + FADH2
- SABIO-RK 865: FAD + Succinate = Fumarate + FADH2
- ModelSEED rxn00288 (Succinate:(acceptor) oxidoreductase; Fumarate reductase; R00408; fumarate reductase flavoprotein subunit; succinate dehydrogenase): FAD + Succinate = Fumarate + FADH2
- ModelSEED rxn30176 (Fumarate reductase; OSM1; Succinate:(acceptor) oxidoreductase; fumarate reductase flavoprotein subunit; succinate dehydrogenase): FAD + Succinate = Fumarate + FADH2
- ModelSEED rxn34271 (succinate dehydrogenase (chloroplast); Fumarate reductase; R_SUCDHh; Succinate:(acceptor) oxidoreductase; fumarate reductase flavoprotein subunit; succinate dehydrogenase): FAD + Succinate = Fumarate + FADH2
- VMH SUCD1: Flavin adenine dinucleotide oxidized + Succinate => Flavin adenine dinucleotide reduced + Fumarate
- VMH SUCD1i: Flavin adenine dinucleotide oxidized + Succinate => Flavin adenine dinucleotide reduced + Fumarate
- VMH SUCD1m: Flavin adenine dinucleotide oxidized + Succinate => Flavin adenine dinucleotide reduced + Fumarate
